ACTR6 (ARP6 actin-related protein 6 homolog (yeast))
Signalling relations curated in SPIKE. Organism: Homo sapiens.

- Member of: SRCAP-(SWR-C) (complex)
- Interacts with: ACTL6A (Y2H) [PMID 17145710]; EEF1B2 (Y2H) [PMID 17145710, 17353931]; MAT2A (Y2H) [PMID 17145710, 17353931]; TAGLN2 (Y2H) [PMID 17145710, 17353931]; PSMC5 (IP) [PMID 16713569]; PSMA7 (Y2H) [PMID 17145710, 17353931]; PSMA1 (Y2H) [PMID 17145710, 17353931]; RFXANK (Y2H) [PMID 17145710, 17353931]; RUVBL2 (Y2H) [PMID 17145710]; RUVBL1 (Y2H) [PMID 17145710]; PCBP1 (Y2H) [PMID 17145710]; EIF3M (Y2H) [PMID 17145710, 17353931]; AK2 (Y2H) [PMID 17145710, 17353931]; TKT (Y2H) [PMID 17145710]; VPS72 (Y2H) [PMID 17145710]; GDI2 (Y2H) [PMID 17145710, 17353931]; FSCN1 (Y2H) [PMID 17145710, 17353931]; ZNHIT1 (Y2H) [PMID 17145710]; STRAP (Y2H) [PMID 17145710, 17353931]